Relations of Homo sapiens SLC9A8 in Comparative Toxicogenomics Database, through Pathway Commons

SLC9A8 is affected by Delta(9)-tetrahydrocannabinol [PMID 29691375]; FR900359 [PMID 37730182]; N(alpha)-methyl-L-tryptophan [PMID 31054353]; acrylamide [PMID 32763439]; all-trans-retinoic acid [PMID 33167477]; benzo[a]pyrene [PMID 27901495]; bisphenol A [PMID 25181051, 30816183, 36232920]; cadmium atom [PMID 24376830, 35301059]; caffeine [PMID 35688186]; cisplatin [PMID 27392435]; cyclosporin A [PMID 27989131]; dicrotophos [PMID 28302478]; doxorubicin [PMID 29803840]; iron dichloride [PMID 35984750]; methotrexate [PMID 24449571]; ochratoxin A [PMID 29098329]; ozone [PMID 35430440]; quercetin [PMID 21632981]; rifampicin [PMID 27199754]; temozolomide [PMID 31758290]; urethane [PMID 28818685]; valproic acid [PMID 23179753].